Reaction: 2 H(+) (MNXM1) + a cardiolipin (MNXM731146) + glycerol (MNXM89612) = 2 phosphatidylglycerol 12:0 (MNXM730279)
Mass and charge balanced.

The same reaction in each source database:
- MetaCyc: 2 a phosphatidylglycerol => a cardiolipin + glycerol

Names: cardiolipin synthase (CMP-forming)
EC numbers: 2.7.8.41 (cardiolipin synthase (CMP-forming))
Source identifiers: MetaCyc CARDIOLIPSYN-RXN
MetaNetX MNXR140028
